ATOH1 (atonal homolog 1 (Drosophila))
Signalling relations curated in SPIKE. Organism: Homo sapiens.

- Upstream: ZIC1 inhibits (-) ATOH1 by physical interaction [Ebert 2003, PMID 12642498]
- Upstream: HES5 inhibits (-) ATOH1 by physical interaction [Hawkins 2004, PMID 15358736]
- Upstream: PROX1 inhibits (-) ATOH1 by transcription regulation [Kirjavainen 2008, PMID 18652815]
- Upstream: SOX2 activates (+) ATOH1 by transcription regulation [Kiernan 2005, PMID 15846349]
- Upstream: ID3 inhibits (-) ATOH1 by transcription regulation [Jones 2006, PMID 16407553]
- Upstream: ID2 inhibits (-) ATOH1 by transcription regulation [Jones 2006, PMID 16407553]
- Upstream: ID1 inhibits (-) ATOH1 by transcription regulation [Jones 2006, PMID 16407553]
- Upstream: NOTCH1 inhibits (-) ATOH1 by transcription regulation [Yamamoto 2006, PMID 16283144]
- Upstream: HIC1 regulates (effect not stated) ATOH1 by transcription regulation [Briggs 2008, PMID 18347096]
- Downstream: ATOH1 activates (+) HES5 by physical interaction [Hawkins 2004, PMID 15358736]
- Downstream: ATOH1 activates (+) POU4F3 by transcription regulation [Hertzano 2004, PMID 15254021]
- Downstream: ATOH1 activates (+) BARHL1 by transcription regulation [Chellappa 2008, PMID 18212062]
- Interacts with: SKP2 [PMID 17658230]; HES5 [PMID 14757642]